Reaction: succinyl-CoA (MNXM1104774) + L-serine (MNXM737787) = CoA (MNXM727276) + O-succinyl-L-serine (MNXM745086)
Mass and charge balanced.
Compounds:
- succinyl-CoA (MNXM1104774; chebi:57292), C25H35N7O19P3S, charge -5, SMILES CC(C)(COP(=O)([O-])OP(=O)([O-])OC[C@H]1O[C@@H](N2C=NC3=C2N=CN=C3N)[C@H](O)[C@@H]1OP(=O)([O-])[O-])[C@@H](O)C(=O)NCCC(=O)NCCSC(=O)CCC(=O)[O-]
- L-serine (MNXM737787; chebi:33384), C3H7NO3, charge 0, SMILES [NH3+][C@@H](CO)C(=O)[O-]
- CoA (MNXM727276; chebi:57287), C21H32N7O16P3S, charge -4, SMILES CC(C)(COP(=O)([O-])OP(=O)([O-])OC[C@H]1O[C@@H](N2C=NC3=C2N=CN=C3N)[C@H](O)[C@@H]1OP(=O)([O-])[O-])[C@@H](O)C(=O)NCCC(=O)NCCS
- O-succinyl-L-serine (MNXM745086; chebi:136856), C7H10NO6, charge -1, SMILES [NH3+][C@@H](COC(=O)CCC(=O)[O-])C(=O)[O-]

The same reaction in each source database:
- Rhea: succinyl-CoA + L-serine = O-succinyl-L-serine + CoA
- SABIO-RK: L-Serine + Succinyl-CoA = Coenzyme A + O-Succinyl-L-serine

Names: homoserine O-succinyltransferase
EC numbers: 2.3.1.46 (homoserine O-succinyltransferase)
Source identifiers: Rhea 52820, SABIO-RK 15816
MetaNetX MNXR169933
